MNXR186696: reaction in the MetaNetX namespace

Reaction: corynebactin + 3 ACP = 3 a 2,3-dihydroxybenzoyl-glycyl-L-threonyl-[DhbF non-ribosomal peptide synthase]
Not balanced or not checked.
Compounds:
- corynebactin (MNXM16212; chebi:31432), C39H42N6O18, charge 0, SMILES C[C@H]1OC(=O)[C@@H](NC(=O)CNC(=O)C2=C(O)C(O)=CC=C2)[C@@H](C)OC(=O)[C@@H](NC(=O)CNC(=O)C2=C(O)C(O)=CC=C2)[C@@H](C)OC(=O)[C@H]1NC(=O)CNC(=O)C1=C(O)C(O)=CC=C1
- ACP (MNXM740696; seedM:cpd11493)
- a 2,3-dihydroxybenzoyl-glycyl-L-threonyl-[DhbF non-ribosomal peptide synthase] (MNXM743865; metacycM:DHB-glycyl-arginyl-DhbF), C27H39N5O14PS*2, charge -1, SMILES [*]N[C@@H](COP(=O)([O-])OCC(C)(C)[C@@H](O)C(=O)NCCC(=O)NCCSC(=O)[C@@H](NC(=O)CNC(=O)C1=C(O)C(O)=CC=C1)[C@@H](C)O)C([*])=O

The same reaction in each source database:
- ModelSEED rxn46115: 3 DHB-glycyl-arginyl-DhbF = Corynebactin + 3 ACP
